ZEB1-AS1 (Homo sapiens): relations recorded in Comparative Toxicogenomics Database
Pathway Commons computed the links between genes from records about chemicals. Many just mean that two genes share a chemical or a treatment in the cited papers.

ZEB1-AS1 has its expression controlled by NOG [PMID 27188386].
ZEB1-AS1 is affected by N-methyl-4-phenylpyridinium [PMID 24810058]; acrylamide [PMID 32763439]; cyclosporin A [PMID 27989131]; dorsomorphin [PMID 27188386]; phenylmercury acetate [PMID 26272509, 27188386]; sodium dodecyl sulfate [PMID 31734321]; trichostatin A [PMID 26272509, 27188386]; valproic acid [PMID 23179753, 24383497, 24935251, 26272509, 27188386, 29154799].